A KEGG ortholog group

Functional classification:
KEGG Orthology (KO) > Brite Hierarchies > Protein families: metabolism > Peptidoglycan biosynthesis and degradation proteins
Enzymes > 4. Lyases > 4.2  Carbon-oxygen lyases > 4.2.2  Acting on polysaccharides > 4.2.2.29  peptidoglycan lytic transglycosylase
Peptidoglycan biosynthesis and degradation proteins > Peptidoglycan biosynthesis and degradation > Lytic transglycosylase

Name of this ortholog: peptidoglycan lytic transglycosylase F
KEGG ortholog K18691
Symbol: mltF
EC: 4.2.2.29

Genes in model organisms:
Escherichia coli K-12 MG1655: mltF
Pseudomonas aeruginosa PAO1: PA3764

Cross-references:
COG: COG4623
GO: 0008933

References:
Lee M et al. Reactions of all Escherichia coli lytic transglycosylases with bacterial cell wall. J Am Chem Soc 135:3311-4 (2013) doi:10.1021/ja309036q
